Organism: Homo sapiens
Source: CORUM
Cell line: HEK293T cells
Purification: mass spectrometry studies of complexes; western blot
Reference: PMID 33717005

Subunits (5):
- ATP1A1 (ATPase Na+/K+ transporting subunit alpha 1): Sodium/potassium-transporting ATPase subunit alpha-1
- ATP1B3 (ATPase Na+/K+ transporting subunit beta 3): Sodium/potassium-transporting ATPase subunit beta-3
- SLC3A2 (solute carrier family 3 member 2): Amino acid transporter heavy chain SLC3A2
- SLC5A1 (solute carrier family 5 member 1): Sodium/glucose cotransporter 1
- BSG (basigin (Ok blood group)): Basigin

Complex: ATP1A1-ATP1B3-CD98- CD147-SLC1A5 complex
The protein complex is involved in CHIKV (Chikungunya virus) entry in human cells.
Synonyms: ATP1A1-ATP1B3-BSG-SLC3A2-SLC1A5 complex
Functions: positive regulation of viral entry into host cell
Disease: Chikungunya virus (CHIKV), an alphavirus from the Togaviridae family, is mainly transmitted by the bite of infected female Aedes mosquitos, primarily Aedes aegypti and Aedes albopictus (PMID: 30496207).
